# G-protein-signaling modulator 1 (gene GPSM1, UniProt Q86YR5, HMDBP11453, locus 9q34.3); also called Activator of G-protein signaling 3

Organism: Homo sapiens
Location: Cell membrane; Cytoplasm; Golgi apparatus membrane; Peripheral membrane protein; Peripheral membrane protein; Peripheral membrane protein; Endoplasmic reticulum membrane; Cytoplasmic side; Cytoplasmic side; Cytoplasmic side; cytosol
General function: Involved in GTPase activator activity
Specific function: Guanine nucleotide dissociation inhibitor (GDI) which functions as a receptor-independent activator of heterotrimeric G- protein signaling. Keeps G(i/o) alpha subunit in its GDP-bound form thus uncoupling heterotrimeric G-proteins signaling from G protein-coupled receptors. Controls spindle orientation and asymmetric cell fate of cerebral cortical progenitors. May also be involved in macroautophagy in intestinal cells. May play a role in drug addiction
Domains: TPR_1 (PF00515), GoLoco (PF02188)

## Associated metabolites
Guanosine triphosphate; Guanosine diphosphate; Guanosine monophosphate

## Gene Ontology
Function: gtpase activator activity; binding; enzyme activator activity; enzyme regulator activity
Process: signal transduction; regulation of cellular process; regulation of biological process; biological regulation

## References
PMID 15489334, PMID 18669648, PMID 19690332, PMID 19413330, PMID 15164053, PMID 17974005, PMID 11024022, PMID 12642577, PMID 16458856, PMID 18566450